A biochemical reaction

[Equation]
Dermatan 4-sulfate <=> n 4-Deoxy-beta-D-gluc-4-enuronosyl-(1,3)-N-acetyl-D-galactosamine 4-sulfate

[Compounds]
4-Deoxy-beta-D-gluc-4-enuronosyl-(1,3)-N-acetyl-D-galactosamine 4-sulfate (C04864, C14H21NO14S)
Dermatan 4-sulfate (C20908, (C14H21NO14S)n)

The reaction described above: dermatan-sulfate lyase
KEGG reaction R10871
Also called: chondroitin-sulfate-B lyase

[Enzymes]
chondroitin B lyase (EC 4.2.2.19)
chondroitin-sulfate-ABC endolyase (EC 4.2.2.20)
chondroitin-sulfate-ABC exolyase (EC 4.2.2.21)
